Reactions recorded in BMDB (Bos taurus)

DG(18:1(9Z)/18:2(9Z,12Z)/0:0) + Docosanoyl-CoA => TG(18:1(9Z)/18:2(9Z,12Z)/22:0) + Coenzyme A; enzyme: diacylglycerol o-acyltransferase 1
DG(18:1(9Z)/18:2(9Z,12Z)/0:0) + Erucoyl-CoA => TG(18:1(9Z)/18:2(9Z,12Z)/22:1(13Z)) + Coenzyme A; enzyme: diacylglycerol o-acyltransferase 1
DG(18:1(9Z)/18:2(9Z,12Z)/0:0) + Clupanodonyl CoA => TG(18:1(9Z)/18:2(9Z,12Z)/22:5(7Z,10Z,13Z,16Z,19Z)) + Coenzyme A; enzyme: diacylglycerol o-acyltransferase 1
DG(18:1(9Z)/18:3(6Z,9Z,12Z)/0:0) + Gamma-linolenoyl-CoA => TG(18:1(9Z)/18:3(6Z,9Z,12Z)/18:3(6Z,9Z,12Z)) + Coenzyme A; enzyme: diacylglycerol o-acyltransferase 1
DG(18:1(9Z)/18:3(6Z,9Z,12Z)/0:0) + Eicosanoyl-CoA => TG(18:1(9Z)/18:3(6Z,9Z,12Z)/20:0) + Coenzyme A; enzyme: diacylglycerol o-acyltransferase 1
DG(18:1(9Z)/18:3(6Z,9Z,12Z)/0:0) + Gondoyl-CoA => TG(18:1(9Z)/18:3(6Z,9Z,12Z)/20:1(11Z)) + Coenzyme A; enzyme: diacylglycerol o-acyltransferase 1
DG(18:1(9Z)/18:3(6Z,9Z,12Z)/0:0) + 5Z,8Z,11Z,14Z-eicosatetraenonyl-CoA => TG(18:1(9Z)/18:3(6Z,9Z,12Z)/20:4(5Z,8Z,11Z,14Z)) + Coenzyme A; enzyme: diacylglycerol o-acyltransferase 1
DG(18:1(9Z)/18:3(6Z,9Z,12Z)/0:0) + Docosanoyl-CoA => TG(18:1(9Z)/18:3(6Z,9Z,12Z)/22:0) + Coenzyme A; enzyme: diacylglycerol o-acyltransferase 1
DG(18:1(9Z)/18:3(6Z,9Z,12Z)/0:0) + Erucoyl-CoA => TG(18:1(9Z)/18:3(6Z,9Z,12Z)/22:1(13Z)) + Coenzyme A; enzyme: diacylglycerol o-acyltransferase 1
DG(18:1(9Z)/18:3(6Z,9Z,12Z)/0:0) + Clupanodonyl CoA => TG(18:1(9Z)/18:3(6Z,9Z,12Z)/22:5(7Z,10Z,13Z,16Z,19Z)) + Coenzyme A; enzyme: diacylglycerol o-acyltransferase 1
DG(18:1(9Z)/18:3(9Z,12Z,15Z)/0:0) + Eicosanoyl-CoA => TG(18:1(9Z)/18:3(9Z,12Z,15Z)/20:0) + Coenzyme A; enzyme: diacylglycerol o-acyltransferase 1
DG(18:1(9Z)/18:3(9Z,12Z,15Z)/0:0) + Gondoyl-CoA => TG(18:1(9Z)/18:3(9Z,12Z,15Z)/20:1(11Z)) + Coenzyme A; enzyme: diacylglycerol o-acyltransferase 1
DG(18:1(9Z)/18:3(9Z,12Z,15Z)/0:0) + 5Z,8Z,11Z,14Z-eicosatetraenonyl-CoA => TG(18:1(9Z)/18:3(9Z,12Z,15Z)/20:4(5Z,8Z,11Z,14Z)) + Coenzyme A; enzyme: diacylglycerol o-acyltransferase 1
DG(18:1(9Z)/18:3(9Z,12Z,15Z)/0:0) + Docosanoyl-CoA => TG(18:1(9Z)/18:3(9Z,12Z,15Z)/22:0) + Coenzyme A; enzyme: diacylglycerol o-acyltransferase 1
DG(18:1(9Z)/18:3(9Z,12Z,15Z)/0:0) + Erucoyl-CoA => TG(18:1(9Z)/18:3(9Z,12Z,15Z)/22:1(13Z)) + Coenzyme A; enzyme: diacylglycerol o-acyltransferase 1
DG(18:1(9Z)/18:3(9Z,12Z,15Z)/0:0) + Clupanodonyl CoA => TG(18:1(9Z)/18:3(9Z,12Z,15Z)/22:5(7Z,10Z,13Z,16Z,19Z)) + Coenzyme A; enzyme: diacylglycerol o-acyltransferase 1
DG(18:1(9Z)/18:4(6Z,9Z,12Z,15Z)/0:0) + Gondoyl-CoA => TG(18:1(9Z)/18:4(6Z,9Z,12Z,15Z)/20:1(11Z))[iso6] + Coenzyme A; enzyme: diacylglycerol o-acyltransferase 1
DG(18:1(9Z)/18:4(6Z,9Z,12Z,15Z)/0:0) + 5Z,8Z,11Z,14Z-eicosatetraenonyl-CoA => TG(18:1(9Z)/18:4(6Z,9Z,12Z,15Z)/20:4(5Z,8Z,11Z,14Z)) + Coenzyme A; enzyme: diacylglycerol o-acyltransferase 1
DG(18:1(9Z)/18:4(6Z,9Z,12Z,15Z)/0:0) + Erucoyl-CoA => TG(18:1(9Z)/18:4(6Z,9Z,12Z,15Z)/22:1(13Z)) + Coenzyme A; enzyme: diacylglycerol o-acyltransferase 1
DG(18:1(9Z)/18:4(6Z,9Z,12Z,15Z)/0:0) + Clupanodonyl CoA => TG(18:1(9Z)/18:4(6Z,9Z,12Z,15Z)/22:5(7Z,10Z,13Z,16Z,19Z)) + Coenzyme A; enzyme: diacylglycerol o-acyltransferase 1
DG(18:1(9Z)/20:0/0:0) + Eicosanoyl-CoA => TG(18:1(9Z)/20:0/20:0) + Coenzyme A; enzyme: diacylglycerol o-acyltransferase 1
DG(18:1(9Z)/20:0/0:0) + Gondoyl-CoA => TG(18:1(9Z)/20:0/20:1(11Z)) + Coenzyme A; enzyme: diacylglycerol o-acyltransferase 1
DG(18:1(9Z)/20:0/0:0) + 5Z,8Z,11Z,14Z-eicosatetraenonyl-CoA => TG(18:1(9Z)/20:0/20:4(5Z,8Z,11Z,14Z)) + Coenzyme A; enzyme: diacylglycerol o-acyltransferase 1
DG(18:1(9Z)/20:0/0:0) + Docosanoyl-CoA => TG(18:1(9Z)/20:0/22:0) + Coenzyme A; enzyme: diacylglycerol o-acyltransferase 1
DG(18:1(9Z)/20:0/0:0) + Erucoyl-CoA => TG(18:1(9Z)/20:0/22:1(13Z)) + Coenzyme A; enzyme: diacylglycerol o-acyltransferase 1
DG(18:1(9Z)/20:0/0:0) + Clupanodonyl CoA => TG(18:1(9Z)/20:0/22:5(7Z,10Z,13Z,16Z,19Z)) + Coenzyme A; enzyme: diacylglycerol o-acyltransferase 1
DG(18:1(9Z)/20:1(11Z)/0:0) + Gondoyl-CoA => TG(18:1(9Z)/20:1(11Z)/20:1(11Z)) + Coenzyme A; enzyme: diacylglycerol o-acyltransferase 1
DG(18:1(9Z)/20:1(11Z)/0:0) + 5Z,8Z,11Z,14Z-eicosatetraenonyl-CoA => TG(18:1(9Z)/20:1(11Z)/20:4(5Z,8Z,11Z,14Z)) + Coenzyme A; enzyme: diacylglycerol o-acyltransferase 1
DG(18:1(9Z)/20:1(11Z)/0:0) + Docosanoyl-CoA => TG(18:1(9Z)/20:1(11Z)/22:0) + Coenzyme A; enzyme: diacylglycerol o-acyltransferase 1
DG(18:1(9Z)/20:1(11Z)/0:0) + Erucoyl-CoA => TG(18:1(9Z)/20:1(11Z)/22:1(13Z)) + Coenzyme A; enzyme: diacylglycerol o-acyltransferase 1
DG(18:1(9Z)/20:1(11Z)/0:0) + Clupanodonyl CoA => TG(18:1(9Z)/20:1(11Z)/22:5(7Z,10Z,13Z,16Z,19Z)) + Coenzyme A; enzyme: diacylglycerol o-acyltransferase 1
DG(18:1(9Z)/20:2(11Z,14Z)/0:0) + 5Z,8Z,11Z,14Z-eicosatetraenonyl-CoA => TG(18:1(9Z)/20:2n6/20:4(5Z,8Z,11Z,14Z)) + Coenzyme A; enzyme: diacylglycerol o-acyltransferase 1
DG(18:1(9Z)/20:2(11Z,14Z)/0:0) + Erucoyl-CoA => TG(18:1(9Z)/20:2n6/22:1(13Z)) + Coenzyme A; enzyme: diacylglycerol o-acyltransferase 1
DG(18:1(9Z)/20:2(11Z,14Z)/0:0) + Clupanodonyl CoA => TG(18:1(9Z)/20:2n6/22:5(7Z,10Z,13Z,16Z,19Z)) + Coenzyme A; enzyme: diacylglycerol o-acyltransferase 1
DG(18:1(9Z)/20:3(5Z,8Z,11Z)/0:0) + 5Z,8Z,11Z,14Z-eicosatetraenonyl-CoA => TG(18:1(9Z)/20:3(5Z,8Z,11Z)/20:4(5Z,8Z,11Z,14Z)) + Coenzyme A; enzyme: diacylglycerol o-acyltransferase 1
DG(18:1(9Z)/20:3(5Z,8Z,11Z)/0:0) + Erucoyl-CoA => TG(18:1(9Z)/20:3(5Z,8Z,11Z)/22:1(13Z)) + Coenzyme A; enzyme: diacylglycerol o-acyltransferase 1
DG(18:1(9Z)/20:3(5Z,8Z,11Z)/0:0) + Clupanodonyl CoA => TG(18:1(9Z)/20:3(5Z,8Z,11Z)/22:5(7Z,10Z,13Z,16Z,19Z)) + Coenzyme A; enzyme: diacylglycerol o-acyltransferase 1
DG(18:1(9Z)/20:3(8Z,11Z,14Z)/0:0) + 5Z,8Z,11Z,14Z-eicosatetraenonyl-CoA => TG(18:1(9Z)/20:3n6/20:4(5Z,8Z,11Z,14Z)) + Coenzyme A; enzyme: diacylglycerol o-acyltransferase 1
DG(18:1(9Z)/20:3(8Z,11Z,14Z)/0:0) + Erucoyl-CoA => TG(18:1(9Z)/20:3n6/22:1(13Z)) + Coenzyme A; enzyme: diacylglycerol o-acyltransferase 1
DG(18:1(9Z)/20:3(8Z,11Z,14Z)/0:0) + Clupanodonyl CoA => TG(18:1(9Z)/20:3n6/22:5(7Z,10Z,13Z,16Z,19Z)) + Coenzyme A; enzyme: diacylglycerol o-acyltransferase 1
DG(18:1(9Z)/20:4(5Z,8Z,11Z,14Z)/0:0) + 5Z,8Z,11Z,14Z-eicosatetraenonyl-CoA => TG(18:1(9Z)/20:4(5Z,8Z,11Z,14Z)/20:4(5Z,8Z,11Z,14Z)) + Coenzyme A; enzyme: diacylglycerol o-acyltransferase 1
DG(18:1(9Z)/20:4(5Z,8Z,11Z,14Z)/0:0) + Erucoyl-CoA => TG(18:1(9Z)/20:4(5Z,8Z,11Z,14Z)/22:1(13Z)) + Coenzyme A; enzyme: diacylglycerol o-acyltransferase 1
DG(18:1(9Z)/20:4(5Z,8Z,11Z,14Z)/0:0) + Clupanodonyl CoA => TG(18:1(9Z)/20:4(5Z,8Z,11Z,14Z)/22:5(7Z,10Z,13Z,16Z,19Z)) + Coenzyme A; enzyme: diacylglycerol o-acyltransferase 1
DG(18:1(9Z)/20:4(8Z,11Z,14Z,17Z)/0:0) + Erucoyl-CoA => TG(18:1(9Z)/20:4(8Z,11Z,14Z,17Z)/22:1(13Z)) + Coenzyme A; enzyme: diacylglycerol o-acyltransferase 1
DG(18:1(9Z)/20:4(8Z,11Z,14Z,17Z)/0:0) + Clupanodonyl CoA => TG(18:1(9Z)/20:4(8Z,11Z,14Z,17Z)/22:5(7Z,10Z,13Z,16Z,19Z)) + Coenzyme A; enzyme: diacylglycerol o-acyltransferase 1
DG(18:1(9Z)/20:5(5Z,8Z,11Z,14Z,17Z)/0:0) + Erucoyl-CoA => TG(18:1(9Z)/20:5(5Z,8Z,11Z,14Z,17Z)/22:1(13Z)) + Coenzyme A; enzyme: diacylglycerol o-acyltransferase 1
DG(18:1(9Z)/20:5(5Z,8Z,11Z,14Z,17Z)/0:0) + Clupanodonyl CoA => TG(18:1(9Z)/20:5(5Z,8Z,11Z,14Z,17Z)/22:5(7Z,10Z,13Z,16Z,19Z)) + Coenzyme A; enzyme: diacylglycerol o-acyltransferase 1
DG(18:1(9Z)/22:0/0:0) + Docosanoyl-CoA => TG(18:1(9Z)/22:0/22:0) + Coenzyme A; enzyme: diacylglycerol o-acyltransferase 1
DG(18:1(9Z)/22:0/0:0) + Erucoyl-CoA => TG(18:1(9Z)/22:0/22:1(13Z)) + Coenzyme A; enzyme: diacylglycerol o-acyltransferase 1
DG(18:1(9Z)/22:0/0:0) + Clupanodonyl CoA => TG(18:1(9Z)/22:0/22:5(7Z,10Z,13Z,16Z,19Z)) + Coenzyme A; enzyme: diacylglycerol o-acyltransferase 1
DG(18:1(9Z)/22:1(13Z)/0:0) + Erucoyl-CoA => TG(18:1(9Z)/22:1(13Z)/22:1(13Z)) + Coenzyme A; enzyme: diacylglycerol o-acyltransferase 1
DG(18:1(9Z)/22:1(13Z)/0:0) + Clupanodonyl CoA => TG(18:1(9Z)/22:1(13Z)/22:5(7Z,10Z,13Z,16Z,19Z)) + Coenzyme A; enzyme: diacylglycerol o-acyltransferase 1
DG(18:1(9Z)/22:2(13Z,16Z)/0:0) + Clupanodonyl CoA => TG(18:1(9Z)/22:2(13Z,16Z)/22:5(7Z,10Z,13Z,16Z,19Z)) + Coenzyme A; enzyme: diacylglycerol o-acyltransferase 1
DG(18:1(9Z)/22:4(7Z,10Z,13Z,16Z)/0:0) + Clupanodonyl CoA => TG(18:1(9Z)/22:4(7Z,10Z,13Z,16Z)/22:5(7Z,10Z,13Z,16Z,19Z)) + Coenzyme A; enzyme: diacylglycerol o-acyltransferase 1
DG(18:1(9Z)/22:5(4Z,7Z,10Z,13Z,16Z)/0:0) + Clupanodonyl CoA => TG(18:1(9Z)/22:5(4Z,7Z,10Z,13Z,16Z)/22:5(7Z,10Z,13Z,16Z,19Z)) + Coenzyme A; enzyme: diacylglycerol o-acyltransferase 1
DG(18:1(9Z)/22:5(7Z,10Z,13Z,16Z,19Z)/0:0) + Clupanodonyl CoA => TG(18:1(9Z)/22:5(7Z,10Z,13Z,16Z,19Z)/22:5(7Z,10Z,13Z,16Z,19Z)) + Coenzyme A; enzyme: diacylglycerol o-acyltransferase 1
DG(18:2(9Z,12Z)/18:2(9Z,12Z)/0:0) + Gamma-linolenoyl-CoA => TG(18:2(9Z,12Z)/18:2(9Z,12Z)/18:3(6Z,9Z,12Z)) + Coenzyme A; enzyme: diacylglycerol o-acyltransferase 1
DG(18:2(9Z,12Z)/18:2(9Z,12Z)/0:0) + Eicosanoyl-CoA => TG(18:2(9Z,12Z)/18:2(9Z,12Z)/20:0) + Coenzyme A; enzyme: diacylglycerol o-acyltransferase 1
DG(18:2(9Z,12Z)/18:2(9Z,12Z)/0:0) + Gondoyl-CoA => TG(18:2(9Z,12Z)/18:2(9Z,12Z)/20:1(11Z)) + Coenzyme A; enzyme: diacylglycerol o-acyltransferase 1
DG(18:2(9Z,12Z)/18:2(9Z,12Z)/0:0) + 5Z,8Z,11Z,14Z-eicosatetraenonyl-CoA => TG(18:2(9Z,12Z)/18:2(9Z,12Z)/20:4(5Z,8Z,11Z,14Z)) + Coenzyme A; enzyme: diacylglycerol o-acyltransferase 1